Tlr6: innate immunity interactions
Curated in InnateDB. Organism: Mus musculus.

Stat4 interacts with Tlr6 (transcriptional regulation; Tlr6 dna). chromatin immunoprecipitation array, CD4-positive helper T cell, PMID 19710469
Tlr2 interacts with Tlr6 (physical association). anti bait coimmunoprecipitation, macrophage, peritoneal macrophage, PMID 17446211; anti bait coimmunoprecipitation, peritoneal macrophage, PMID 17321468
Tlr2 physically interacts with Tlr6 (physical interaction). anti tag coimmunoprecipitation, epithelial cell, ovary cell line, PMID 11095740; anti tag coimmunoprecipitation, kidney cell line, PMID 14966134
Tlr6 interacts with Cebpd (physical association; Tlr6 dna). chromatin immunoprecipitation array, macrophage, bone marrow, PMID 19270711